f2r (ZFIN:ZDB-GENE-060526-30)
Organism: Danio rerio
Type: Gene Ontology causal activity model

Annotated activities:
- f2r acts causally upstream of or within circulatory system development [PMID 22860064]
- f2r acts causally upstream of or within endothelial to hematopoietic transition [PMID 22521721]
- f2r acts causally upstream of or within negative regulation of hematopoietic stem cell differentiation [PMID 22521721]
- f2r has thrombin-activated receptor activity [PMID 21181945]